SynGO synapse annotation of Adam22
Organism: Mus musculus
Type: Gene Ontology causal activity model
Rationale: Fig. 3b, using pull-down experiment ADAM23 form a protein complex with LGl1, PSD-95 and and Kv1.2. Literal: "Major constituents of LGI1 complex contained ADAM23 as well as ADAM22 and PSD-95." Fig. 4b, ADAM22 coimmunoprecipitate with PSD-95 and Kv1.2. Literal: "Loss of LGI1 reduced the amount of both ADAM22 and ADAM23 in Triton X-100-insoluble crude synaptic fractions by ~80% and inversely increased in Triton X- 100-soluble fractions (Fig. 5A). This is consistent with the data that the interaction of ADAM22 with postsynaptic PSD-95 is reduced in the LGI1-/- mouse" Fig. 5d, ADAM22 protein localizes in the outer molecular layers of the dentate gyrus Literal: "Our immunohistochemical analysis showed that ADAM23 protein localizes in the outer molecular layers of the dentate gyrus (Fig. 5D), where perforant path fibers from the entorhinal cortex terminate. These results suggest the presynaptic localization of ADAM23 at least in the molecular layer in the dentate gyrus. Given that the LGI1 protein complex contains both presynaptic and postsynaptic proteins (Fig. 3D), it is conceivable that LGI1 mediates the transsynaptic interaction between postsynaptic ADAM22 and presynaptic ADAM23." Fig. S3a ADAM22 is enriched in Triton X-100-soluble presynaptic and insoluble PSD fractions. Literal: "ADAM22, and ADAM23 were enriched both in Triton X-100-soluble presynaptic and insoluble postsynaptic density (PSD) fractions" 7/6/2017 Pim These data show that: (i) ADAM22 is found in dame molecular complex as PSD-95 (ii) That the interaction of ADAM22 and PSD-95 is direct (iii) ADAM22 is enriched in PSD fractions. Note: ADAM22 has a TM domain.. Experimental description: Biochemical and immunohistochemical experiments were done on mouse brain Literal from M&M "For immunoprecipitation of endogenous ADAM22 or ADAM23, one mouse brain was homogenized in buffer C" "Subcellular Fractionation. Brains from littermate mice (P16) were homogenized in buffer C." "Immunohistochemistry. Littermate mice (P17-19) were anesthetized by pentobarbital"
Gene products: Adam22

Annotated activities:
1. activity of Adam22 [PMID 20133599]
   occurs in: postsynaptic density membrane (part of glutamatergic synapse (part of hippocampal formation)) [PMID 20133599]
2. activity of Adam22 [PMID 20133599]
   occurs in: postsynaptic density membrane (part of glutamatergic synapse (part of brain)) [PMID 20133599]